MNXR170811: reaction in the MetaNetX namespace

Reaction: 2'-O-methyladenosine(32) in tRNA (MNXM1090960) + S-adenosyl-L-homocysteine (MNXM1102167) = adenosine(32) in tRNA (MNXM1090961) + S-adenosyl-L-methionine (MNXM1363767)
Not balanced or not checked.

The same reaction in each source database:
- Rhea 56884: adenosine(32) in tRNA + S-adenosyl-L-methionine = 2'-O-methyladenosine(32) in tRNA + S-adenosyl-L-homocysteine + H(+)
